Abequose (cpd03887) in ModelSEED biochemistry

formula C6H12O4, charge 0, mass 148.0; SMILES C[C@@H](O)[C@H](O)C[C@@H](O)C=O; InChIKey GNTQICZXQYZQNE-HSUXUTPPSA-N

Synonyms: 3,6-Deoxy-D-galactose; 3,6-Deoxy-D-xylo-hexose; 3,6-dideoxy-D-xylo-hexose; 3,6-dideoxy-D-galactose; 3,6-dideoxy-alpha-D-galactose; 3,6-dideoxy-alpha-D-xylo-hexopyranose; 3-Deoxy-D-fucose; alpha-abequopyranose

KEGG C06471; MetaCyc CPD-16411, CPD-9394

Formed in:
- H2O [inside] + ATP [inside] + Abequose [outside] => ADP [inside] + Phosphate [inside] + H+ [inside] + Abequose [inside] (rxn18426, EC 3.6.3.17)
- Abequose [outside] <=> Abequose [inside] (rxn29439)
- H+ [outside] + Abequose [outside] <=> H+ [inside] + Abequose [inside] (rxn29608)
- 3,6-dideoxy-D-xylo-hexose <=> Abequose (rxn47474)